Cefuroxime
Homo sapiens, Comparative Toxicogenomics Database, MeSH D002444

Cefuroxime affects the expression of mRNA:
- HLA-DQB1, HLA-E (PMID 25811541)

Interactions in context:
- Cefuroxime inhibits the reaction [Lipopolysaccharides results in increased secretion of IL10 protein] (PMID 16939481)

Effects on cell and tissue processes:
- Cefuroxime results in decreased leukocyte chemotaxis, in Neutrophils, Cells, Cultured (PMID 7236361)
